Organism: Homo sapiens

Regulation collected from pathway and interaction resources:
1. E2F4 (Transcription factor E2F4) regulates transcription of [this gene product] [HTRIdb; PMID 17531812]
2. Transcription factors without a cited paper, each regulates transcription of [this gene product]: E2F1 [PAZAR, RegNetwork, TRED, DoRothEA confidence A]
3. Binding partners, no direction known: RAP1GDS1 [HINT, HuRI; PMID 33961781]

Intercellular roles and location: intracellular, plasma membrane

Target: DIRAS2
Identifier: Q96HU8
Protein name: GTP-binding protein Di-Ras2